Resveratrol (part 8 of 12)
Rattus norvegicus, Comparative Toxicogenomics Database, MeSH D000077185

- Resveratrol inhibits the reaction [Cisplatin results in decreased expression of TSHB protein] (PMID 33587916)
- Resveratrol inhibits the reaction [Dibutyl Phthalate results in increased expression of TSLP protein] (PMID 33254669)
- [Resveratrol co-treated with Streptozocin] results in increased expression of TSPAN8 mRNA (PMID 25905778)
- [Resveratrol co-treated with Streptozocin] results in increased expression of TSPO mRNA (PMID 25905778)
- [Resveratrol co-treated with Streptozocin] results in increased expression of TYROBP mRNA (PMID 25905778)
- 6-chloro-2,3,4,9-tetrahydro-1H-carbazole-1-carboxamide inhibits the reaction [Resveratrol inhibits the reaction [Ethanol results in increased expression of UCP2 mRNA]] (PMID 32087266)
- 6-chloro-2,3,4,9-tetrahydro-1H-carbazole-1-carboxamide inhibits the reaction [Resveratrol inhibits the reaction [Ethanol results in increased expression of UCP2 protein]] (PMID 32087266)
- N-(4-(1-benzoylpiperidin-4-yl)butyl)-3-(pyridin-3-yl)acrylamide inhibits the reaction [Resveratrol inhibits the reaction [Ethanol results in increased expression of UCP2 protein]] (PMID 32087266)
- Resveratrol inhibits the reaction [bisphenol A results in increased expression of UCP2 mRNA] (PMID 37570835)
- Resveratrol inhibits the reaction [Dietary Fats results in increased expression of UCP2 mRNA] (PMID 25228148)
- Resveratrol inhibits the reaction [Dietary Fats results in increased expression of UCP2 protein] (PMID 25228148)
- Resveratrol inhibits the reaction [Ethanol results in increased expression of UCP2 mRNA] (PMID 32087266)
- Resveratrol inhibits the reaction [Ethanol results in increased expression of UCP2 protein] (PMID 32087266)
- Resveratrol inhibits the reaction [Dexamethasone results in increased expression of UCP3 mRNA] (PMID 17884810)
- Resveratrol inhibits the reaction [[Streptozocin co-treated with Niacinamide] results in decreased expression of VAMP2 mRNA] (PMID 25999625)
- Resveratrol affects the reaction [lipopolysaccharide, Escherichia coli O111 B4 results in increased expression of VCAM1 mRNA] (PMID 15734790)
- Resveratrol inhibits the reaction [Trinitrobenzenesulfonic Acid results in increased expression of VCAM1 protein] (PMID 22029500)
- Resveratrol inhibits the reaction [Peroxynitrous Acid results in increased metabolism of VDAC1 protein] (PMID 22709907)
- Leuprolide inhibits the reaction [Resveratrol results in decreased expression of VEGFA protein] (PMID 25462211)
- [Resveratrol co-treated with plastochromanol 8] results in decreased expression of VEGFA protein (PMID 22050707)
- Resveratrol inhibits the reaction [Glucose results in increased expression of VEGFA protein] (PMID 26891083)
- Resveratrol inhibits the reaction [Leuprolide results in decreased expression of VEGFA protein] (PMID 25462211)
- Resveratrol inhibits the reaction [Oxygen results in increased expression of VEGFA protein] (PMID 22148982)
- Resveratrol inhibits the reaction [Streptozocin results in increased expression of VEGFA mRNA] (PMID 22191573)
- tin protoporphyrin IX inhibits the reaction [Resveratrol results in increased expression of VEGFA protein] (PMID 16198371)
- Resveratrol inhibits the reaction [[Cholesterol co-treated with Ergosterol] results in increased expression of and results in increased secretion of VWF protein] (PMID 25833014)
- Resveratrol inhibits the reaction [Cadmium Chloride results in increased expression of XBP1 mRNA] (PMID 31433112)
- Resveratrol inhibits the reaction [Cadmium Chloride results in increased expression of XBP1 protein] (PMID 31433112)
- Resveratrol inhibits the reaction [Rotenone results in increased activity of XDH protein] (PMID 27016191)
- [Resveratrol co-treated with Streptozocin] results in decreased expression of ZDHHC23 mRNA (PMID 25905778)

Effects on cell and tissue processes:
- Resveratrol inhibits the reaction [Doxorubicin affects 4-hydroxyproline metabolic process], in Heart Ventricles (PMID 24939721)
- Resveratrol inhibits the reaction [Diethylhexyl Phthalate results in decreased acid phosphatase activity], in Testis (PMID 26361869)
- 3-methyladenine promotes the reaction [Resveratrol affects activation of cysteine-type endopeptidase activity], in Pituitary Gland, Cell Line, Tumor (PMID 24534837)
- bafilomycin A1 promotes the reaction [Resveratrol affects activation of cysteine-type endopeptidase activity], in Pituitary Gland, Cell Line, Tumor (PMID 24534837)
- Resveratrol affects activation of cysteine-type endopeptidase activity, in Pituitary Gland, Cell Line, Tumor (PMID 24534837)
- Resveratrol results in decreased activation of cysteine-type endopeptidase activity involved in apoptotic process, in Photoreceptor Cells, Vertebrate (PMID 24040416)
- [Resveratrol results in decreased activation of cysteine-type endopeptidase activity involved in apoptotic process] which results in decreased cleavage of SPTAN1 protein, in Photoreceptor Cells, Vertebrate (PMID 24040416)
- 6-chloro-2,3,4,9-tetrahydro-1H-carbazole-1-carboxamide inhibits the reaction [Resveratrol results in increased activation of protein kinase A activity], in Duodenum (PMID 25849131)
- Resveratrol results in increased activation of protein kinase A activity, in Duodenum (PMID 25849131)
- Resveratrol inhibits the reaction [AGT protein modified form results in increased activation of protein kinase B activity], in Myocytes, Cardiac, Cells, Cultured (PMID 25394677)
- Resveratrol inhibits the reaction [IGF1 protein results in increased activation of protein kinase B activity], in Myocytes, Cardiac, Cells, Cultured (PMID 25394677)
- Resveratrol inhibits the reaction [Oxygen deficiency results in decreased activation of protein kinase B activity], in Liver (PMID 25352008)
- Resveratrol results in decreased activation of protein kinase B activity, in Neural Stem Cells, Cell Line, Tumor (PMID 20972827)
- Resveratrol results in decreased activation of protein kinase B activity, in Myocytes, Cardiac, Cells, Cultured (PMID 25394677)
- Resveratrol results in increased activation of protein kinase B activity, in Muscle, Smooth, Vascular, Cells, Cultured (PMID 20486211)
- Resveratrol inhibits the reaction [Diethylhexyl Phthalate results in decreased alkaline phosphatase activity], in Testis (PMID 26361869)
- [Resveratrol results in increased positive regulation of peptidyl-threonine phosphorylation] which results in increased AMP-activated protein kinase activity, in Muscle Fibers, Skeletal, Cell Line, Transformed (PMID 35577173)
- Resveratrol inhibits the reaction [acetamiprid results in increased apoptotic chromosome condensation], in Myocytes, Cardiac (PMID 39067744)
- Resveratrol inhibits the reaction [bisphenol A results in increased apoptotic chromosome condensation], in Hepatocytes (PMID 37570835)
- 2-(4-morpholinyl)-8-phenyl-4H-1-benzopyran-4-one inhibits the reaction [Resveratrol inhibits the reaction [Cadmium Chloride results in increased apoptotic process]], in Hippocampus, Neurons, Cells, Cultured (PMID 31433112)
- 2-(4-morpholinyl)-8-phenyl-4H-1-benzopyran-4-one inhibits the reaction [Resveratrol inhibits the reaction [Glucose results in increased apoptotic process]], in PC12 Cells (PMID 25471227)
- 6-chloro-2,3,4,9-tetrahydro-1H-carbazole-1-carboxamide inhibits the reaction [Resveratrol inhibits the reaction [Cadmium Chloride results in increased apoptotic process]], in Hippocampus, Neurons, Cells, Cultured (PMID 31433112)
- dorsomorphin inhibits the reaction [Resveratrol inhibits the reaction [Cadmium Chloride results in increased apoptotic process]], in Hippocampus, Neurons, Cells, Cultured (PMID 31433112)
- dorsomorphin inhibits the reaction [Resveratrol inhibits the reaction [Glucose results in increased apoptotic process]], in Myocytes, Cardiac, Cells, Cultured (PMID 26054749)
- Resveratrol inhibits the reaction [Benzo(a)pyrene results in increased apoptotic process], in CA1 Region, Hippocampal, Neurons (PMID 32619457)
- Resveratrol inhibits the reaction [Cadmium Chloride results in increased apoptotic process], in Hippocampus, Neurons, Cells, Cultured (PMID 31433112)
- Resveratrol inhibits the reaction [chromium hexavalent ion results in increased apoptotic process], in Hepatocytes (PMID 35024197)
- Resveratrol inhibits the reaction [Dibutyl Phthalate results in increased apoptotic process], in Testis (PMID 24285609)
- Resveratrol inhibits the reaction [Glucose results in increased apoptotic process], in Myocytes, Cardiac, Cells, Cultured (PMID 26054749)
- Resveratrol inhibits the reaction [Glucose results in increased apoptotic process], in PC12 Cells (PMID 25471227)
- Resveratrol inhibits the reaction [Lidocaine results in increased apoptotic process], in PC12 Cells (PMID 32228195)
- Resveratrol inhibits the reaction [MIR136 promotes the reaction [Paraquat results in increased apoptotic process]], in PC12 Cells (PMID 35236239)
- Resveratrol inhibits the reaction [Paraquat results in increased apoptotic process], in PC12 Cells (PMID 35236239)
- Resveratrol inhibits the reaction [Rotenone results in increased apoptotic process], in PC12 Cells (PMID 26770656)
- Resveratrol inhibits the reaction [[Streptozocin co-treated with Niacinamide] results in increased apoptotic process], in Heart (PMID 23677724)
- Resveratrol inhibits the reaction [[Streptozocin co-treated with Niacinamide] results in increased apoptotic process], in Retina (PMID 23406761)
- Resveratrol inhibits the reaction [Streptozocin results in increased apoptotic process], in Brain (PMID 25191525)
- Resveratrol results in increased apoptotic process, in Pancreas, Cell Line, Tumor (PMID 17138562)
- Resveratrol results in increased apoptotic process, in Brain, Astrocytes, Cell Line, Tumor (PMID 23989725)
- Resveratrol results in increased apoptotic process, in Pituitary Gland, Cell Line, Tumor (PMID 24669252)
- Resveratrol results in increased apoptotic process, in Uterus, Cell Line, Tumor (PMID 24304514)
- Resveratrol results in increased apoptotic process, in Testis, Germ Cells (PMID 33775663)
- [Sirolimus co-treated with Resveratrol] results in increased apoptotic process, in Uterus, Cell Line, Tumor (PMID 24304514)
- TSC2 protein inhibits the reaction [Resveratrol results in increased apoptotic process], in Uterus, Cell Line, Tumor (PMID 24304514)
- TSC2 protein inhibits the reaction [[Sirolimus co-treated with Resveratrol] results in increased apoptotic process], in Uterus, Cell Line, Tumor (PMID 24304514)
- Resveratrol inhibits the reaction [Dietary Carbohydrates promotes the reaction [EDN1 protein results in increased artery smooth muscle contraction]], in Aorta, Thoracic (PMID 23872130)
- Resveratrol inhibits the reaction [Plant Preparations promotes the reaction [EDN1 protein results in increased artery smooth muscle contraction]], in Aorta, Thoracic (PMID 23872130)
- Resveratrol inhibits the reaction [[Oxygen deficiency co-treated with Blood Glucose deficiency] results in increased astrocyte activation], in CA1 Region, Hippocampal (PMID 25727173)
- Resveratrol inhibits the reaction [[[TNF protein co-treated with IL1B protein co-treated with IL6 protein] results in increased astrocyte activation] which results in increased reactive oxygen species metabolic process], in Astrocytes, Cells, Cultured (PMID 24322615)
- Resveratrol results in decreased astrocyte activation, in Trigeminal Nucleus, Spinal (PMID 27093858)
- Resveratrol inhibits the reaction [Rotenone results in decreased ATP biosynthetic process], in PC12 Cells (PMID 26770656)
- Resveratrol inhibits the reaction [[Benzo(a)pyrene affects ATP metabolic process] which results in decreased abundance of Adenosine Triphosphate], in Hippocampus (PMID 32619457)
- [Benzo(a)pyrene co-treated with Resveratrol] results in increased autophagosome assembly, in Hippocampus (PMID 32619457)
- Resveratrol results in increased autophagosome assembly, in Hippocampus (PMID 32619457)
- Butyric Acid promotes the reaction [Resveratrol results in increased beta-galactosidase activity], in Neuroglia, Cell Line, Tumor (PMID 25070040)
- Resveratrol results in increased beta-galactosidase activity, in Neuroglia, Cell Line, Tumor (PMID 25070040)
- Resveratrol inhibits the reaction [1-Naphthylisothiocyanate results in decreased bicarbonate transport], in Bile (PMID 25418378)
- Resveratrol inhibits the reaction [1-Naphthylisothiocyanate results in decreased bile acid secretion], in Bile (PMID 25418378)
- Resveratrol inhibits the reaction [1-Naphthylisothiocyanate results in decreased bile acid secretion], in Serum (PMID 25418378)
- Resveratrol inhibits the reaction [1-Naphthylisothiocyanate results in decreased bilirubin transport], in Bile (PMID 25418378)
- Resveratrol inhibits the reaction [1-Naphthylisothiocyanate results in decreased bilirubin transport], in Serum (PMID 25418378)
- Resveratrol inhibits the reaction [[Oxidopamine affects calcium ion homeostasis] which results in increased abundance of Calcium], in Substantia Nigra (PMID 34302886)
- Resveratrol inhibits the reaction [[Oxidopamine affects calcium ion homeostasis] which results in increased abundance of Calcium], in Corpus Striatum (PMID 34302886)
- Resveratrol inhibits the reaction [Arsenic Trioxide results in increased calcium ion transmembrane transport via high voltage-gated calcium channel], in Heart Ventricles, Muscle Cells (PMID 28521025)
- Resveratrol inhibits the reaction [Arsenic Trioxide affects cAMP metabolic process], in Heart (PMID 24327821)
- Resveratrol inhibits the reaction [Fenitrothion results in increased cardiac muscle hypertrophy], in Myocardium (PMID 34968465)
- Resveratrol inhibits the reaction [CDK5R1 protein results in increased cell death], in Neurons, Cells, Cultured (PMID 17581637)
- Resveratrol inhibits the reaction [Hydrogen Peroxide results in increased cell death], in Myocytes, Cardiac (PMID 22633977)
- Resveratrol inhibits the reaction [manganese chloride results in increased cell death], in PC12 Cells (PMID 29222055)
- Resveratrol results in increased cell death, in Pancreas, Cell Line, Tumor (PMID 28108221)
- cyclopamine inhibits the reaction [Resveratrol results in increased cell differentiation], in Mesenchymal Stem Cells (PMID 24464877)
- Resveratrol results in increased cell differentiation, in Mesenchymal Stem Cells (PMID 24464877)
- [Resveratrol co-treated with Sirolimus] results in decreased cell migration, in Uterus, Cell Line, Tumor (PMID 24304514)
- Butyric Acid promotes the reaction [Resveratrol results in decreased cell population proliferation], in Neuroglia, Cell Line, Tumor (PMID 25070040)
- PPARGC1A protein affects the reaction [Resveratrol inhibits the reaction [Rotenone results in decreased cell population proliferation]], in PC12 Cells (PMID 26770656)
- Resveratrol affects cell population proliferation, in Pituitary Gland, Cell Line, Tumor (PMID 24669252)
- Resveratrol affects the reaction [Estradiol affects cell population proliferation], in Pituitary Gland, Cell Line, Tumor (PMID 24669252)
- Resveratrol inhibits the reaction [1-palmitoyl-2-(5-oxovaleroyl)-sn-glycero-3-phosphorylcholine results in increased cell population proliferation], in Muscle, Smooth, Vascular, Cells, Cultured (PMID 24079413)
- Resveratrol inhibits the reaction [Cadmium Chloride affects cell population proliferation], in Kidney (PMID 36493885)
- Resveratrol inhibits the reaction [Estradiol affects cell population proliferation], in Breast (PMID 24894866)
- Resveratrol inhibits the reaction [Monocrotophos results in decreased cell population proliferation], in PC12 Cells (PMID 23833438)
- Resveratrol inhibits the reaction [[Oxygen deficiency co-treated with Glucose deficiency co-treated with Oxygen] results in decreased cell population proliferation], in PC12 Cells (PMID 23421680)
- Resveratrol inhibits the reaction [Rotenone results in decreased cell population proliferation], in PC12 Cells (PMID 26770656)
- Resveratrol inhibits the reaction [Testosterone results in increased cell population proliferation], in Prostate, Epithelial Cells (PMID 25714330)
- Resveratrol inhibits the reaction [Tetrachlorodibenzodioxin results in decreased cell population proliferation], in Genitalia, Male, Mesoderm (PMID 29935225)
- Resveratrol inhibits the reaction [Tetrachlorodibenzodioxin results in increased cell population proliferation], in Prostate, Epithelial Cells (PMID 29935225)
- Resveratrol promotes the reaction [Simvastatin results in decreased cell population proliferation], in Theca Cells, Cells, Cultured (PMID 24524197)
- Resveratrol results in decreased cell population proliferation, in Brain, Astrocytes, Cell Line, Tumor (PMID 23989725)
- Resveratrol results in decreased cell population proliferation, in Neuroglia, Cell Line, Tumor (PMID 25070040)
- Resveratrol results in increased cell population proliferation, in Thyroid Gland, Cell Line (PMID 28668442)
- Resveratrol inhibits the reaction [Methotrexate results in increased cellular lipid catabolic process], in Liver (PMID 23424212)
- Resveratrol inhibits the reaction [Monocrotophos results in increased cellular lipid catabolic process], in PC12 Cells (PMID 23833438)
- 2-(4-morpholinyl)-8-phenyl-4H-1-benzopyran-4-one inhibits the reaction [Resveratrol inhibits the reaction [Cadmium Chloride results in decreased cellular metabolic process]], in Hippocampus, Neurons, Cells, Cultured (PMID 31433112)
- 6-chloro-2,3,4,9-tetrahydro-1H-carbazole-1-carboxamide inhibits the reaction [Resveratrol inhibits the reaction [Cadmium Chloride results in decreased cellular metabolic process]], in Hippocampus, Neurons, Cells, Cultured (PMID 31433112)
- Chloroquine inhibits the reaction [Resveratrol inhibits the reaction [Glucose results in decreased cellular metabolic process]], in Heart, Myoblasts, Cell Line (PMID 28713934)
- dorsomorphin inhibits the reaction [Resveratrol inhibits the reaction [Cadmium Chloride results in decreased cellular metabolic process]], in Hippocampus, Neurons, Cells, Cultured (PMID 31433112)
- Resveratrol inhibits the reaction [Cadmium Chloride results in decreased cellular metabolic process], in Hippocampus, Neurons, Cells, Cultured (PMID 31433112)
- Resveratrol inhibits the reaction [Glucose results in decreased cellular metabolic process], in Heart, Myoblasts, Cell Line (PMID 28713934)
- Resveratrol inhibits the reaction [Lidocaine results in decreased cellular metabolic process], in PC12 Cells (PMID 32228195)
- Resveratrol inhibits the reaction [MIR136 promotes the reaction [Paraquat results in decreased cellular metabolic process]], in PC12 Cells (PMID 35236239)
- Resveratrol inhibits the reaction [Ammonia affects cellular response to ammonium ion], in Astrocytes, Cell Line (PMID 23284918)
- Resveratrol affects cellular response to arsenic-containing substance, in Heart (PMID 24327821)
- Resveratrol inhibits the reaction [Estradiol results in increased cellular response to DNA damage stimulus], in Breast (PMID 24894866)
- Resveratrol results in decreased cellular response to ionizing radiation, in Kidney (PMID 36458495)
- Resveratrol results in decreased cellular response to ionizing radiation, in Liver (PMID 36458495)
- Resveratrol results in decreased cellular response to ionizing radiation, in Serum (PMID 36458495)
- [Resveratrol results in decreased cellular response to ionizing radiation] which results in decreased abundance of Creatinine, in Serum (PMID 36458495)
- [Resveratrol results in decreased cellular response to ionizing radiation] which results in decreased abundance of Urea, in Serum (PMID 36458495)
- [Resveratrol results in decreased cellular response to ionizing radiation] which results in decreased activity of GPT protein, in Serum (PMID 36458495)
- [Resveratrol results in decreased cellular response to ionizing radiation] which results in decreased detection of oxidative stress, in Kidney (PMID 36458495)
- [Resveratrol results in decreased cellular response to ionizing radiation] which results in decreased detection of oxidative stress, in Liver (PMID 36458495)
- [Resveratrol results in decreased cellular response to ionizing radiation] which results in decreased detection of oxidative stress, in Serum (PMID 36458495)
- [[Resveratrol results in decreased cellular response to ionizing radiation] which results in decreased detection of oxidative stress] which results in decreased abundance of Malondialdehyde, in Kidney (PMID 36458495)
- [[Resveratrol results in decreased cellular response to ionizing radiation] which results in decreased detection of oxidative stress] which results in decreased abundance of Malondialdehyde, in Liver (PMID 36458495)
- [[Resveratrol results in decreased cellular response to ionizing radiation] which results in decreased detection of oxidative stress] which results in decreased abundance of Malondialdehyde, in Serum (PMID 36458495)
- [[Resveratrol results in decreased cellular response to ionizing radiation] which results in decreased detection of oxidative stress] which results in decreased abundance of Reactive Oxygen Species, in Kidney (PMID 36458495)
- [[Resveratrol results in decreased cellular response to ionizing radiation] which results in decreased detection of oxidative stress] which results in decreased abundance of Reactive Oxygen Species, in Liver (PMID 36458495)
- [[Resveratrol results in decreased cellular response to ionizing radiation] which results in decreased detection of oxidative stress] which results in decreased abundance of Reactive Oxygen Species, in Serum (PMID 36458495)
- [[Resveratrol results in decreased cellular response to ionizing radiation] which results in decreased detection of oxidative stress] which results in decreased expression of HIF1A protein, in Kidney (PMID 36458495)
- [[Resveratrol results in decreased cellular response to ionizing radiation] which results in decreased detection of oxidative stress] which results in decreased expression of HIF1A protein, in Liver (PMID 36458495)
- [[Resveratrol results in decreased cellular response to ionizing radiation] which results in decreased detection of oxidative stress] which results in decreased expression of HIF1A protein, in Serum (PMID 36458495)
- [[Resveratrol results in decreased cellular response to ionizing radiation] which results in decreased detection of oxidative stress] which results in increased activity of CAT protein, in Kidney (PMID 36458495)
- [[Resveratrol results in decreased cellular response to ionizing radiation] which results in decreased detection of oxidative stress] which results in increased activity of CAT protein, in Liver (PMID 36458495)
- [[Resveratrol results in decreased cellular response to ionizing radiation] which results in decreased detection of oxidative stress] which results in increased activity of CAT protein, in Serum (PMID 36458495)
- [[Resveratrol results in decreased cellular response to ionizing radiation] which results in decreased detection of oxidative stress] which results in increased expression of NFE2L2 mRNA, in Kidney (PMID 36458495)
- [[Resveratrol results in decreased cellular response to ionizing radiation] which results in decreased detection of oxidative stress] which results in increased expression of NFE2L2 mRNA, in Liver (PMID 36458495)
- [Resveratrol results in decreased cellular response to ionizing radiation] which results in decreased inflammatory response, in Kidney (PMID 36458495)
- [Resveratrol results in decreased cellular response to ionizing radiation] which results in decreased inflammatory response, in Liver (PMID 36458495)
- [Resveratrol results in decreased cellular response to ionizing radiation] which results in decreased inflammatory response, in Serum (PMID 36458495)
- [[Resveratrol results in decreased cellular response to ionizing radiation] which results in decreased inflammatory response] which results in decreased expression of NFKB1 protein, in Kidney (PMID 36458495)
- [[Resveratrol results in decreased cellular response to ionizing radiation] which results in decreased inflammatory response] which results in decreased expression of NFKB1 protein, in Liver (PMID 36458495)
- [[Resveratrol results in decreased cellular response to ionizing radiation] which results in decreased inflammatory response] which results in decreased expression of SOCS3 mRNA, in Kidney (PMID 36458495)
- [[Resveratrol results in decreased cellular response to ionizing radiation] which results in decreased inflammatory response] which results in decreased expression of SOCS3 mRNA, in Liver (PMID 36458495)
- [[Resveratrol results in decreased cellular response to ionizing radiation] which results in decreased inflammatory response] which results in decreased expression of TNF protein, in Kidney (PMID 36458495)
- [[Resveratrol results in decreased cellular response to ionizing radiation] which results in decreased inflammatory response] which results in decreased expression of TNF protein, in Liver (PMID 36458495)
- [[Resveratrol results in decreased cellular response to ionizing radiation] which results in decreased inflammatory response] which results in decreased expression of TNF protein, in Serum (PMID 36458495)
- [[Resveratrol results in decreased cellular response to ionizing radiation] which results in decreased inflammatory response] which results in increased expression of SIRT1 mRNA, in Kidney (PMID 36458495)
- [[Resveratrol results in decreased cellular response to ionizing radiation] which results in decreased inflammatory response] which results in increased expression of SIRT1 mRNA, in Liver (PMID 36458495)
- [[Resveratrol results in decreased cellular response to ionizing radiation] which results in decreased inflammatory response] which results in increased expression of TP53 mRNA, in Kidney (PMID 36458495)
- [[Resveratrol results in decreased cellular response to ionizing radiation] which results in decreased inflammatory response] which results in increased expression of TP53 mRNA, in Liver (PMID 36458495)
- [Resveratrol results in decreased cellular response to ionizing radiation] which results in decreased L-aspartate:2-oxoglutarate aminotransferase activity, in Serum (PMID 36458495)
- Resveratrol affects cellular response to oxidative stress, in Embryonic Structures, Myocytes, Cardiac, Cell Line (PMID 23891692)
- Resveratrol affects cellular response to platelet-derived growth factor stimulus, in Muscle, Smooth, Vascular, Cells, Cultured (PMID 20486211)
- [Resveratrol affects cellular response to platelet-derived growth factor stimulus] which results in decreased expression of CCND1 protein, in Muscle, Smooth, Vascular, Cells, Cultured (PMID 20486211)
- [Resveratrol affects cellular response to platelet-derived growth factor stimulus] which results in decreased expression of CCND3 protein, in Muscle, Smooth, Vascular, Cells, Cultured (PMID 20486211)
- [Resveratrol affects cellular response to platelet-derived growth factor stimulus] which results in decreased phosphorylation of RB1 protein, in Muscle, Smooth, Vascular, Cells, Cultured (PMID 20486211)
- [Resveratrol affects cellular response to platelet-derived growth factor stimulus] which results in decreased positive regulation of cell population proliferation, in Muscle, Smooth, Vascular, Cells, Cultured (PMID 20486211)
- [Resveratrol affects cellular response to platelet-derived growth factor stimulus] which results in decreased positive regulation of DNA biosynthetic process, in Muscle, Smooth, Vascular, Cells, Cultured (PMID 20486211)
- [Resveratrol affects cellular response to platelet-derived growth factor stimulus] which results in decreased positive regulation of reactive oxygen species biosynthetic process, in Muscle, Smooth, Vascular, Cells, Cultured (PMID 20486211)
- [Resveratrol affects cellular response to platelet-derived growth factor stimulus] which results in increased expression of HMOX1 protein, in Muscle, Smooth, Vascular, Cells, Cultured (PMID 20486211)
- zinc protoporphyrin inhibits the reaction [Resveratrol affects cellular response to platelet-derived growth factor stimulus], in Muscle, Smooth, Vascular, Cells, Cultured (PMID 20486211)
- zinc protoporphyrin inhibits the reaction [[Resveratrol affects cellular response to platelet-derived growth factor stimulus] which results in decreased positive regulation of cell population proliferation], in Muscle, Smooth, Vascular, Cells, Cultured (PMID 20486211)
- zinc protoporphyrin inhibits the reaction [[Resveratrol affects cellular response to platelet-derived growth factor stimulus] which results in decreased positive regulation of DNA biosynthetic process], in Muscle, Smooth, Vascular, Cells, Cultured (PMID 20486211)
- Resveratrol inhibits the reaction [Ammonia affects cellular response to toxic substance], in Astrocytes, Cell Line (PMID 23284918)
- Resveratrol inhibits the reaction [Cadmium Chloride results in increased cellular senescence], in Kidney (PMID 36493885)
- Resveratrol inhibits the reaction [[Dietary Fats co-treated with Dietary Sucrose] results in increased cellular senescence], in Aorta (PMID 22284404)
- Resveratrol inhibits the reaction [Streptozocin results in decreased cGMP biosynthetic process], in Penis (PMID 26006044)
- Resveratrol promotes the reaction [Sildenafil Citrate inhibits the reaction [Streptozocin results in decreased cGMP biosynthetic process]], in Penis (PMID 26006044)
- Sildenafil Citrate promotes the reaction [Resveratrol inhibits the reaction [Streptozocin results in decreased cGMP biosynthetic process]], in Penis (PMID 26006044)
- Resveratrol results in decreased chloride ion homeostasis, in Blood (PMID 25895148)
- [Resveratrol results in decreased chloride ion homeostasis] which results in increased abundance of Chlorides, in Blood (PMID 25895148)
- Resveratrol inhibits the reaction [Dietary Carbohydrates affects cholesterol homeostasis], in Plasma (PMID 23872130)
